Benzodiazepine family
KEGG reference pathway map07117
Class: Pathway map

## Compounds
Asperlicin (C11688)
L-365260 (C15026)
GYKI 52466 (C15040)
GYKI 52895 (C15094)
GV 150013X (C15096)
LY-202769 (C15104)

## Related pathways
Dopamine receptor agonists/antagonists (map07213)

## References
David AW et al. Foye's Principles of Medicinal Chemistry (5th ed) Lippincott Williams & Wilkins (2002)
Herranz R. Cholecystokinin antagonists: pharmacological and therapeutic potential. Med Res Rev 23:559-605 (2003) doi:10.1002/med.10042
Zappala M et al. Synthesis and structure-activity relationships of 2,3-benzodiazepines as AMPA receptor antagonists. Mini Rev Med Chem 1:243-53 (2001) doi:10.2174/1389557013406783
Solyom S and Tarnawa I. Non-competitive AMPA antagonists of 2,3-benzodiazepine type. Curr Pharm Des 8:913-39 (2002) doi:10.2174/1381612024607081
Patchett AA. 2002 Alfred Burger Award Address in Medicinal Chemistry. Natural products and design: interrelated approaches in drug discovery. J Med Chem 45:5609-16 (2002) doi:10.1021/jm020424z
PubMed ids linked to this entry: 11945139, 12369971, 12477342, 12789687
